Relations of Homo sapiens TBC1D3P5 in Comparative Toxicogenomics Database, through Pathway Commons

TBC1D3P5 is affected by benzo[e]pyrene [PMID 30157460]; methapyrilene [PMID 30157460]; valproic acid [PMID 29154799].